Events in order:
1. Molecular initiating event: Inhibition, Cyclooxygenase activity [molecular level]
2. Key event: Decreased, Prostaglandin F2alpha synthesis, ovary [organ level]
3. Key event: Reduced, Prostaglandin F2alpha concentration, plasma [individual level]
4. Key event: Reduced, Pheromone release [individual level]
5. Key event: Reduced, Ability to attract spawning mates [individual level]
6. Adverse outcome: Reduced, Reproductive Success [individual level]
7. Adverse outcome: Decrease, Population growth rate [population level]

Causal links:
- Inhibition, Cyclooxygenase activity leads to Decreased, Prostaglandin F2alpha synthesis, ovary (adjacent, evidence low, quantitative understanding low)
- Decreased, Prostaglandin F2alpha synthesis, ovary leads to Reduced, Prostaglandin F2alpha concentration, plasma (adjacent, evidence high, quantitative understanding low)
- Reduced, Prostaglandin F2alpha concentration, plasma leads to Reduced, Pheromone release (adjacent, evidence high, quantitative understanding low)
- Reduced, Pheromone release leads to Reduced, Ability to attract spawning mates (adjacent, evidence moderate, quantitative understanding low)
- Reduced, Ability to attract spawning mates leads to Reduced, Reproductive Success (adjacent, evidence high, quantitative understanding moderate)
- Reduced, Reproductive Success leads to Decrease, Population growth rate (adjacent, evidence moderate, quantitative understanding low)

Taxa (evidence): goldfish (high)
Life stages: Adult, reproductively mature (high)
Sex: Female (high)

Name: Cyclooxygenase inhibition leading to reproductive dysfunction via inhibition of pheromone release
Adverse outcome pathway 101, AOP-Wiki. Short name: Cyclooxygenase inhibition  3

Evidence for chemical initiation (Inhibition, Cyclooxygenase activity):
Non-steroidal anti-inflammatory drugs have been specifically designed to inhibit cyclooxygenase active site of PTGS; these mechanisms of inhibition are well characterized (Simmons et al, 2004). NSAIDs interfere with COX site via multiple mechanisms including competitive inhibition (most NSAIDs compete for active site with arachidonic acid) and covalent modification (irreversible acetylation) of COX (e.g., aspirin) (Simmons et al., 2004; Willoughby et al., 2011). NSAIDs display different levels of selectivity for the COX-1 vs. COX-2 isoforms (Simmons et al., 2004). Majority of NSAIDs inhibit both isoforms (with variable levels of selectivity for COX-1 vs. COX-2), but several have been designed to preferentially inhibit COX-2 (Bacchi et al., 2012). Recently, COX-1 specific inhibitors have been developed and their therapeutic potential is being explored (Liedtke et al., 2012). Most extensive evidence regarding chemical initiation of this event comes from the mammalian literature and relates to NSAIDs.
In addition to NSAIDs, common environmental contaminants of diverse chemical structures and uses (e.g., parabens, phthalates, benzophenones) have been postulated to inhibit prostaglandin synthesis via COX inhibition (Kristensen et al., 2011). U.S. EPA’s high throughput screening program (ACToR, epa.gov) indicated COX as a frequent contaminant target - 61% of 143 tested chemicals inhibited COX-1 and 59% of 106 inhibited COX-2 activity. Several chemicals were either similar in potency (e.g., monobutylphthalate) or more potent than NSAIDs (e.g., insecticide emamectin benzoate and industrial intermediary 1-Chloro-4-nitrobenzene were more potent inhibitors of COX2 than NSAID celecoxib, which was specifically designed to inhibit COX-2). Mechanisms of inhibition for these chemicals are not well elucidated.

Regulatory relevance (Decrease, Population growth rate):
Maintenance of sustainable fish and wildlife populations (i.e., adequate to ensure long-term delivery of valued ecosystem services) is a widely accepted regulatory goal upon which risk assessments and risk management decisions are based.